Galantamine
KEGG drug group DG00985

## Class
- Neuropsychiatric agent
- DG01595  Cholinesterase inhibitor
- DG01593  Acetylcholinesterase inhibitor
- DG01968  Antidementia agent
- Metabolizing enzyme substrate
- DG01644  CYP2D6 substrate
- DG01633  CYP3A/CYP3A4 substrate
- DG02913  CYP3A4 substrate

## Members
- D04292  Galantamine (USAN/INN)
- D02173  Galantamine hydrobromide (JAN/USP)  <JP/US>

## Comment
- ATC code: N06DA04
